unm_swuv15c (ZFIN:ZDB-GENE-150729-17)
GO-CAM causal activity model. Organism: Danio rerio.

Annotated activities:
- ZDB-GENE-150729-17 acts causally upstream of or within digestive tract development [PMID 25824031]